PROKR2: pathway-derived functional interactions
Reactome functional interaction network. Organism: Homo sapiens.

- PROKR2 is acted on by [catalysis, shared input] CYSLTR1, CYSLTR2.
- PROKR2 is functionally linked, without direction, to [same complex, shared input] GNA11, GNA14, GNA15, GNAQ, GNB1, GNG2, PROK1, PROK2.